D-galactonate transporter (dgoT, b3691, UniProt P0AA76)

Organism: Escherichia coli K-12 MG1655
Location: Cell inner membrane; Multi-pass membrane protein
General function: Involved in transporter activity
Specific function: Intake of galactonate into the cell

Pathways
Galactitol and galactonate degradation (PW000820); inner membrane transport (PW000786)

Metabolites
D-Galactonate; Galactonic acid; Hydrogen ion

Gene Ontology
Component: cell part; integral to membrane; intrinsic to membrane; membrane part
Function: transporter activity
Process: establishment of localization; transmembrane transport; transport

References
PMID 9278503, PMID 7686882, PMID 15919996, PMID 16738553